SNORD42B (Homo sapiens): relations recorded in Comparative Toxicogenomics Database

SNORD42B is affected by (-)-epigallocatechin 3-gallate [PMID 22079256]; DDT [PMID 25014179]; bisphenol A [PMID 31715268]; potassium chromate [PMID 22079256]; sodium fluoride [PMID 26339601]; valproic acid [PMID 29154799]; versicolorin A [PMID 32106047].